MNXR196113: reaction in the MetaNetX namespace

Reaction: 2 4,4',6,6'-Tetranitro-2,2'-azoxytoluene (MNXM1364131) + 4 H2O (WATER) = 4 2-hydroxylamino-4,6-dinitrotoluene (MNXM2475) + O2 (MNXM735438)
Mass and charge balanced.
Compounds:
- 4,4',6,6'-Tetranitro-2,2'-azoxytoluene (MNXM1364131; keggC:C16411), C14H10N6O9, charge 0, SMILES CC1=C([N+](=O)[O-])C=C([N+](=O)[O-])C=C1/N=[N+](\[O-])C1=C(C)C([N+](=O)[O-])=CC([N+](=O)[O-])=C1
- H2O (WATER; mnx:WATER), H2O, charge 0, SMILES [H]O[H]
- 2-hydroxylamino-4,6-dinitrotoluene (MNXM2475; chebi:19644), C7H7N3O5, charge 0, SMILES CC1=C([N+](=O)[O-])C=C([N+](=O)[O-])C=C1NO
- O2 (MNXM735438; chebi:15379), O2, charge 0, SMILES O=O

The same reaction in each source database:
- KEGG R08038: 4 2-Hydroxylamino-4,6-dinitrotoluene + Oxygen <=> 2 4,4',6,6'-Tetranitro-2,2'-azoxytoluene + 4 H2O
